Drug: Alcuronium chloride (JAN/USAN/INN)
KEGG drug D01215
Also called: Alloferin (TN)

Properties:
  Formula: C44H50N4O2. 2Cl
  Exact mass: 736.3311
  Mol weight: 737.79

Efficacy:
  Skeletal muscle relaxant

Interactions:
  Drug interaction

Class:
  Musculo-skeletal system agent
  DG02029  Muscle relaxant
  DG01696  Peripherally-acting muscle relaxant
  DG03117  Nondepolarizing neuromuscular blocking agent
  DG01740  Curare alkaloid
  DG01742  Quaternary ammonium compound type muscle relaxant

Classification:
  Anatomical Therapeutic Chemical (ATC) classification > M MUSCULO-SKELETAL SYSTEM > M03 MUSCLE RELAXANTS > M03A MUSCLE RELAXANTS, PERIPHERALLY ACTING AGENTS > M03AA Curare alkaloids > M03AA01 Alcuronium
  Drug groups > Musculo-skeletal system agent > DG02029  Muscle relaxant > DG01696  Peripherally-acting muscle relaxant > DG03117  Nondepolarizing neuromuscular blocking agent
  Drug groups > Musculo-skeletal system agent > DG01740  Curare alkaloid
  Drug groups > Musculo-skeletal system agent > DG01742  Quaternary ammonium compound type muscle relaxant

Comment:
  ATC code: M03AA01

Cross-references:
  CAS: 15180-03-7
  PubChem: 7848278
  ChEBI: 31185
  LigandBox: D01215
  J-GLOBAL: J1.272.346F
